MNXR109148: cortolone:NAD+ oxidoreductase

Reaction: NADH (MNXM10) + H(+) (MNXM1) + Urocortisone (MNXM735695) = Cortolone (MNXM1103509) + NAD(+) (MNXM8)
Mass and charge balanced.
Compounds:
- NADH (MNXM10; chebi:57945), C21H27N7O14P2, charge -2, SMILES NC(=O)C1=CN([C@@H]2O[C@H](COP(=O)([O-])OP(=O)([O-])OC[C@H]3O[C@@H](N4C=NC5=C4N=CN=C5N)[C@H](O)[C@@H]3O)[C@@H](O)[C@H]2O)C=CC1
- H(+) (MNXM1; mnx:PROTON), H, charge 1, SMILES [H+]
- Urocortisone (MNXM735695; chebi:9901), C21H32O5, charge 0, SMILES C[C@]12CC[C@@H](O)C[C@H]1CC[C@@H]1[C@@H]2C(=O)C[C@@]2(C)[C@H]1CC[C@]2(O)C(=O)CO
- Cortolone (MNXM1103509; chebi:3899), C21H34O5, charge 0, SMILES C[C@]12CC[C@@H](O)C[C@H]1CC[C@@H]1[C@@H]2C(=O)C[C@@]2(C)[C@H]1CC[C@]2(O)[C@@H](O)CO
- NAD(+) (MNXM8; chebi:57540), C21H26N7O14P2, charge -1, SMILES NC(=O)C1=CC=C[N+]([C@@H]2O[C@H](COP(=O)([O-])OP(=O)([O-])OC[C@H]3O[C@@H](N4C=NC5=C4N=CN=C5N)[C@H](O)[C@@H]3O)[C@@H](O)[C@H]2O)=C1
EC numbers: 1.1.1.53 (3alpha(or 20beta)-hydroxysteroid dehydrogenase)

The same reaction in each source database:
- KEGG R04831 (cortolone:NAD+ oxidoreductase): Cortolone + NAD+ <=> Tetrahydrocortisone + NADH + H+
- ModelSEED rxn03301 (Cortolone:NAD+ oxidoreductase; R04831): NAD + Cortolone = NADH + H+ + Urocortisone
